Protein: wis1
Organism: Schizosaccharomyces pombe
Source: Gene Ontology annotations (PomBase)
Regulator gene: SPBC409.07c, mitogen-activated protein kinase kinase Wis1

Targets (2):
- wis1 (SPBC409.07c), mitogen-activated protein kinase kinase Wis1: target of protein kinase activity, direct assay, during or as part of cellular hyperosmotic salinity response, stress-activated MAPK cascade, PMID 9693384
- sty1 (SPAC24B11.06c), mitogen-activated protein kinase Sty1: target of MAP kinase kinase activity, direct assay, during or as part of stress-activated MAPK cascade, PMID 10398679; target of MAP kinase kinase activity, experiment, PMID 12181336; target of MAP kinase kinase activity, direct assay, during or as part of stress-activated MAPK cascade, PMID 7501024; target of MAP kinase kinase activity, mutant phenotype, PMID 7657164; target of MAP kinase kinase activity, direct assay, during or as part of stress-activated MAPK cascade, PMID 9321395; target of MAP kinase kinase activity, experiment, during or as part of cellular response to oxidative stress, PMID 9585506; target of MAP kinase kinase activity, direct assay, during or as part of cellular hyperosmotic salinity response, stress-activated MAPK cascade, PMID 9693384; target of MAP kinase kinase activity, direct assay, PMID 9718372
